MNXR173761: (-)-vetispiradiene,NADPH:oxygen 2alpha-oxidoreductase

Reaction: solavetivol + NADP(+) + H2O = H(+) + (-)-vetispiradiene + O2 + NADPH
Mass and charge balanced.
Compounds:
- solavetivol (MNXM1371477; chebi:61307), C15H24O, charge 0, SMILES C=C(C)[C@@H]1CC[C@@]2(C1)C(C)=C[C@@H](O)C[C@H]2C
- NADP(+) (MNXM5; chebi:58349), C21H25N7O17P3, charge -3, SMILES NC(=O)C1=CC=C[N+]([C@@H]2O[C@H](COP(=O)([O-])OP(=O)([O-])OC[C@H]3O[C@@H](N4C=NC5=C4N=CN=C5N)[C@H](OP(=O)([O-])[O-])[C@@H]3O)[C@@H](O)[C@H]2O)=C1
- H2O (WATER; mnx:WATER), H2O, charge 0, SMILES [H]O[H]
- H(+) (MNXM1; mnx:PROTON), H, charge 1, SMILES [H+]
- (-)-vetispiradiene (MNXM730757; metacycM:CPD-4703), C15H24, charge 0, SMILES C=C(C)[C@H]1CC[C@]2(C1)C(C)=CCC[C@H]2C
- O2 (MNXM735438; chebi:15379), O2, charge 0, SMILES O=O
- NADPH (MNXM738702; chebi:57783), C21H26N7O17P3, charge -4, SMILES NC(=O)C1=CN([C@@H]2O[C@H](COP(=O)([O-])OP(=O)([O-])OC[C@H]3O[C@@H](N4C=NC5=C4N=CN=C5N)[C@H](OP(=O)([O-])[O-])[C@@H]3O)[C@@H](O)[C@H]2O)C=CC1
EC numbers: 1.14.13.121 (Transferred entry: 1.14.14.151)

The same reaction in each source database:
- ModelSEED rxn16420 ((-)-vetispiradiene,NADPH:oxygen 2alpha-oxidoreductase; (-)-vetispiradiene monooxygenase; HPO; Hyoscymus muticus premnaspirodiene oxygenase; R09576): NADPH + O2 + H+ + Vetispiradiene = H2O + NADP + Solavetivol
